Organism: Burkholderia mallei (strain SAVP1)

Member: D-(-)-3-hydroxybutyrate oligomer hydrolase, gene BMASAVP1_A0886, UniProt A1V1X3, EC 3.1.1.22
  (3R)-hydroxybutanoate dimer + H2O = 2 (R)-3-hydroxybutanoate + H(+) [RHEA:10172]
  Location: Secreted
  Function: Participates in the degradation of poly-3-hydroxybutyrate (PHB). It works downstream of poly(3-hydroxybutyrate) depolymerase, hydrolyzing D(-)-3-hydroxybutyrate oligomers of various length (3HB-oligomers) into 3HB-monomers.
  Evidence for the pathway: by sequence model

Pathway: butanoate metabolism (lipid metabolism) in Burkholderia mallei (strain SAVP1).
